Organism: Homo sapiens
Source: OmniPath curated transcription factor targets

Targets, with the resources that list them (1):
- SLC5A5 (solute carrier family 5 member 5): SIGNOR; PMID 19861538

Transcription factor: BRAF (B-Raf proto-oncogene, serine/threonine kinase)
